Enzymes (part 10 of 31)
KEGG BRITE hierarchy ko01000

[2. Transferases]
    2.1.1.268 tRNAThr (cytosine32-N3)-methyltransferase
      K17053 ABP140; tRNAThr (cytosine32-N3)-methyltransferase [EC:2.1.1.268]
    2.1.1.269 dimethylsulfoniopropionate demethylase
      K17486 dmdA; dimethylsulfoniopropionate demethylase [EC:2.1.1.269]
    2.1.1.270 (+)-6a-hydroxymaackiain 3-O-methyltransferase
      K21513 HMM; (+)-6a-hydroxymaackiain 3-O-methyltransferase [EC:2.1.1.270]
    2.1.1.271 cobalt-precorrin-4 methyltransferase
      K05936 cobM, cbiF; precorrin-4/cobalt-precorrin-4 C11-methyltransferase [EC:2.1.1.133 2.1.1.271]
    2.1.1.272 cobalt-factor III methyltransferase
      K05934 cobJ, cbiH; precorrin-3B C17-methyltransferase / cobalt-factor III methyltransferase [EC:2.1.1.131 2.1.1.272]
      K13541 cbiGH-cobJ; cobalt-precorrin 5A hydrolase / cobalt-factor III methyltransferase / precorrin-3B C17-methyltransferase [EC:3.7.1.12 2.1.1.272 2.1.1.131]
      K21479 cbiH60; cobalt-factor III methyltransferase [EC:2.1.1.272]
    2.1.1.273 benzoate O-methyltransferase
      K21482 BAMT; benzoate O-methyltransferase [EC:2.1.1.273]
      K21484 BSMT1; benzoate/salicylate 1-O-methyltransferase [EC:2.1.1.273 2.1.1.274]
    2.1.1.274 salicylate 1-O-methyltransferase
      K21483 SAMT; salicylate 1-O-methyltransferase [EC:2.1.1.274]
      K21484 BSMT1; benzoate/salicylate 1-O-methyltransferase [EC:2.1.1.273 2.1.1.274]
    2.1.1.275 gibberellin A9 O-methyltransferase
      K18885 GAMT1; gibberellin A9 O-methyltransferase [EC:2.1.1.275]
    2.1.1.276 gibberellin A4 carboxyl methyltransferase
      K18886 GAMT2; gibberellin A4 carboxyl methyltransferase [EC:2.1.1.276]
    2.1.1.277 anthranilate O-methyltransferase
      K21485 AAMT; anthranilate O-methyltransferase [EC:2.1.1.277]
    2.1.1.278 indole-3-acetate O-methyltransferase
      K18848 IAMT1; indole-3-acetate O-methyltransferase [EC:2.1.1.278]
    2.1.1.279 trans-anol O-methyltransferase
      K17059 AIMT1; trans-anol O-methyltransferase [EC:2.1.1.279]
    2.1.1.280 selenocysteine Se-methyltransferase
    2.1.1.281 phenylpyruvate C3-methyltransferase
      K21457 mppJ; phenylpyruvate C(3)-methyltransferase [EC:2.1.1.281]
    2.1.1.282 tRNAPhe 7-[(3-amino-3-carboxypropyl)-4-demethylwyosine37-N4]-methyltransferase
      K15450 TYW3; tRNA wybutosine-synthesizing protein 3 [EC:2.1.1.282]
    2.1.1.283 emodin O-methyltransferase
    2.1.1.284 8-demethylnovobiocic acid C8-methyltransferase
      K12705 novO, couO; 8-demethylnovobiocic acid C8-methyltransferase [EC:2.1.1.284]
    2.1.1.285 demethyldecarbamoylnovobiocin O-methyltransferase
      K12712 novP, cloP, couP; demethyldecarbamoylnovobiocin O-methyltransferase [EC:2.1.1.285]
    2.1.1.286 25S rRNA (adenine2142-N1)-methyltransferase
      K18849 BMT2; 25S rRNA (adenine2142-N1)-methyltransferase [EC:2.1.1.286]
    2.1.1.287 25S rRNA (adenine645-N1)-methyltransferase
      K14850 RRP8; ribosomal RNA-processing protein 8 [EC:2.1.1.287]
    2.1.1.288 aklanonic acid methyltransferase
      K15942 snoaC, dnrC, dauC, aknG; O-methyltransferase / aklanonic acid methyltransferase [EC:2.1.1.- 2.1.1.288]
    2.1.1.289 cobalt-precorrin-7 (C5)-methyltransferase
      K00595 cobL-cbiET; precorrin-6B C5,15-methyltransferase / cobalt-precorrin-6B C5,C15-methyltransferase [EC:2.1.1.132 2.1.1.289 2.1.1.196]
      K03399 cbiE; cobalt-precorrin-7 (C5)-methyltransferase [EC:2.1.1.289]
    2.1.1.290 tRNAPhe [7-(3-amino-3-carboxypropyl)wyosine37-O]-methyltransferase
      K15451 PPM2, LCMT2, TYW4; tRNA wybutosine-synthesizing protein 4 [EC:2.1.1.290 2.3.1.231]
    2.1.1.291 (R,S)-reticuline 7-O-methyltransferase
      K13390 PSOMT1; (R,S)-reticuline 7-O-methyltransferase [EC:2.1.1.291]
    2.1.1.292 carminomycin 4-O-methyltransferase
      K15954 dnrK, dauK; carminomycin 4-O-methyltransferase [EC:2.1.1.292]
    2.1.1.293 6-hydroxytryprostatin B O-methyltransferase
      K18280 FTMD; 6-hydroxytryprostatin B O-methyltransferase [EC:2.1.1.293]
    2.1.1.294 3-O-phospho-polymannosyl GlcNAc-diphospho-ditrans,octacis-undecaprenol 3-phospho-methyltransferase
      K18827 wbdD; O-antigen chain-terminating bifunctional methyltransferase/kinase [EC:2.1.1.- 2.1.1.294 2.7.1.181]
    2.1.1.295 2-methyl-6-phytyl-1,4-hydroquinone methyltransferase
      K12502 VTE3, APG1; MPBQ/MSBQ methyltransferase [EC:2.1.1.295]
      K18534 K18534; MPBQ/MSBQ methyltransferase [EC:2.1.1.295]
    2.1.1.296 methyltransferase cap2
      K14590 CMTR2, FTSJD1, AFT; cap2 methyltransferase [EC:2.1.1.296]
      K18776 MTR2, MT48; cap2 methyltransferase [EC:2.1.1.296]
    2.1.1.297 peptide chain release factor N5-glutamine methyltransferase
      K02493 hemK, prmC, HEMK; release factor glutamine methyltransferase [EC:2.1.1.297]
      K19589 N6AMT1; release factor glutamine methyltransferase [EC:2.1.1.297]
    2.1.1.298 ribosomal protein uL3 N5-glutamine methyltransferase
      K07320 prmB; ribosomal protein L3 glutamine methyltransferase [EC:2.1.1.298]
    2.1.1.299 protein N-terminal monomethyltransferase
      K19579 NTM1B, METTL11B; protein N-terminal monomethyltransferase [EC:2.1.1.299]
    2.1.1.300 pavine N-methyltransferase
      K21458 E2.1.1.300; pavine N-methyltransferase [EC:2.1.1.300]
    2.1.1.301 cypemycin N-terminal methyltransferase
      K21459 cypM; cypemycin N-terminal methyltransferase [EC:2.1.1.301]
    2.1.1.302 3-hydroxy-5-methyl-1-naphthoate 3-O-methyltransferase
      K21377 aziB2; 3-hydroxy-5-methyl-1-naphthoate 3-O-methyltransferase [EC:2.1.1.302]
    2.1.1.303 2,7-dihydroxy-5-methyl-1-naphthoate 7-O-methyltransferase
      K20421 ncsB1; 2,7-dihydroxy-5-methyl-1-naphthoate 7-O-methyltransferase [EC:2.1.1.303]
    2.1.1.304 L-tyrosine C3-methyltransferase
      K21460 sfmM2; L-tyrosine C(3)-methyltransferase [EC:2.1.1.304]
    2.1.1.305 8-demethyl-8-alpha-L-rhamnosyltetracenomycin-C 2'-O-methyltransferase
      K19567 elmMI; 8-demethyl-8-alpha-L-rhamnosyltetracenomycin-C 2'-O-methyltransferase [EC:2.1.1.305]
    2.1.1.306 8-demethyl-8-(2-methoxy-alpha-L-rhamnosyl)tetracenomycin-C 3'-O-methyltransferase
      K19568 elmMII; 8-demethyl-8-(2-methoxy-alpha-L-rhamnosyl)tetracenomycin-C 3'-O-methyltransferase [EC:2.1.1.306]
    2.1.1.307 8-demethyl-8-(2,3-dimethoxy-alpha-L-rhamnosyl)tetracenomycin-C 4'-O-methyltransferase
      K19569 elmMIII; 8-demethyl-8-(2,3-dimethoxy-alpha-L-rhamnosyl)tetracenomycin-C 4'-O-methyltransferase [EC:2.1.1.307]
    2.1.1.308 cytidylyl-2-hydroxyethylphosphonate methyltransferase
      K12902 fom3; phosphonoacetaldehyde methylase [EC:2.1.1.308]
    2.1.1.309 18S rRNA (guanine1575-N7)-methyltransferase
      K19306 BUD23; 18S rRNA (guanine1575-N7)-methyltransferase [EC:2.1.1.309]
    2.1.1.310 25S rRNA (cytosine2870-C5)-methyltransferase
      K14835 NOP2; 25S rRNA (cytosine2870-C5)-methyltransferase [EC:2.1.1.310]
    2.1.1.311 25S rRNA (cytosine2278-C5)-methyltransferase
      K15264 NSUN5, WBSCR20, RCM1; 25S rRNA (cytosine2278-C5)-methyltransferase [EC:2.1.1.311]
    2.1.1.312 25S rRNA (uracil2843-N3)-methyltransferase
      K19308 BMT6; 25S rRNA (uracil2843-N3)-methyltransferase [EC:2.1.1.312]
    2.1.1.313 25S rRNA (uracil2634-N3)-methyltransferase
      K19307 BMT5; 25S rRNA (uracil2634-N3)-methyltransferase [EC:2.1.1.313]
    2.1.1.314 diphthine methyl ester synthase
      K00586 DPH5; diphthine methyl ester synthase [EC:2.1.1.314]
    2.1.1.315 27-O-demethylrifamycin SV methyltransferase
      K15467 rif14; 27-O-demethylrifamycin SV methyltransferase [EC:2.1.1.315]
    2.1.1.316 mitomycin 6-O-methyltransferase
      K21427 mmcR; mitomycin 6-O-methyltransferase [EC:2.1.1.316]
    2.1.1.317 sphingolipid C9-methyltransferase
      K20238 E2.1.1.317; sphingolipid C9-methyltransferase [EC:2.1.1.317]
    2.1.1.318 [trehalose-6-phosphate synthase]-L-cysteine S-methyltransferase
      K21426 CMT; [trehalose-6-phosphate synthase]-L-cysteine S-methyltransferase [EC:2.1.1.318]
    2.1.1.319 type I protein arginine methyltransferase
      K05931 CARM1, PRMT4; type I protein arginine methyltransferase [EC:2.1.1.319]
      K11434 PRMT1; type I protein arginine methyltransferase [EC:2.1.1.319]
      K11435 PRMT2; type I protein arginine methyltransferase [EC:2.1.1.319]
      K11436 PRMT3; type I protein arginine methyltransferase [EC:2.1.1.319]
      K11437 PRMT6; type I protein arginine methyltransferase [EC:2.1.1.319]
      K11439 PRMT8; type I protein arginine methyltransferase [EC:2.1.1.319]
    2.1.1.320 type II protein arginine methyltransferase
      K02516 PRMT5, HSL7; type II protein arginine methyltransferase [EC:2.1.1.320]
      K19737 PRMT9; type II protein arginine methyltransferase [EC:2.1.1.320]
    2.1.1.321 type III protein arginine methyltransferase
      K11438 PRMT7; type III protein arginine methyltransferase [EC:2.1.1.321]
    2.1.1.322 type IV protein arginine methyltransferase
      K18477 RMT2; type IV protein arginine methyltransferase [EC:2.1.1.322]
    2.1.1.323 (-)-pluviatolide 4-O-methyltransferase
      K21203 OMT3; (-)-pluviatolide 4-O-methyltransferase [EC:2.1.1.323]
    2.1.1.324 dTDP-4-amino-2,3,4,6-tetradeoxy-D-glucose N,N-dimethyltransferase
      K13330 spnS; dTDP-4-amino-2,3,4,6-tetradeoxy-D-glucose N,N-dimethyltransferase [EC:2.1.1.324]
    2.1.1.325 juvenile hormone-III synthase
      K10718 JHAMT; juvenile hormone-III synthase [EC:2.1.1.325]
      K22546 FAMT; juvenile hormone-III synthase [EC:2.1.1.325]
    2.1.1.326 N-acetyldemethylphosphinothricin P-methyltransferase
      K12914 phpK; P-methyltransferase [EC:2.1.1.326]
    2.1.1.327 phenazine-1-carboxylate N-methyltransferase
      K21103 phzM; phenazine-1-carboxylate N-methyltransferase [EC:2.1.1.327]
    2.1.1.328 N-demethylindolmycin N-methyltransferase
      K21282 ind7; N-demethylindolmycin N-methyltransferase [EC:2.1.1.328]
    2.1.1.329 demethylphylloquinol methyltransferase
      K23095 MENG, menG; demethylphylloquinol methyltransferase [EC:2.1.1.329]
    2.1.1.330 5'-demethylyatein 5'-O-methyltransferase
      K21204 OMT1; 5'-demethylyatein 5'-O-methyltransferase [EC:2.1.1.330]
    2.1.1.331 bacteriochlorophyllide d C-121-methyltransferase
      K13602 bchR; bacteriochlorophyllide d C-12(1)-methyltransferase [EC:2.1.1.331]
    2.1.1.332 bacteriochlorophyllide d C-82-methyltransferase
      K13601 bchQ; bacteriochlorophyllide d C-8(2)-methyltransferase [EC:2.1.1.332]
    2.1.1.333 bacteriochlorophyllide d C-20 methyltransferase
      K13604 bchU; bacteriochlorophyllide d C-20 methyltransferase [EC:2.1.1.333]
    2.1.1.334 methanethiol S-methyltransferase
      K21310 mddA; methanethiol S-methyltransferase [EC:2.1.1.334]
    2.1.1.335 4-amino-anhydrotetracycline N4-methyltransferase
      K14255 oxyT, ctcO, cts6; 4-amino-anhydrotetracycline N4-methyltransferase [EC:2.1.1.335]
    2.1.1.336 norbelladine O-methyltransferase
      K21311 N4OMT; norbelladine O-methyltransferase [EC:2.1.1.336]
    2.1.1.337 reticuline N-methyltransferase
      K21580 RNMT; reticuline N-methyltransferase [EC:2.1.1.337]
    2.1.1.338 desmethylxanthohumol 6'-O-methyltransferase
      K21581 OMT1; desmethylxanthohumol 6'-O-methyltransferase [EC:2.1.1.338]
    2.1.1.339 xanthohumol 4-O-methyltransferase
      K21582 OMT2; xanthohumol 4'-O-methyltransferase [EC:2.1.1.339]
    2.1.1.340 3-aminomethylindole N-methyltransferase
      K21937 NMT; 3-aminomethylindole N-methyltransferase [EC:2.1.1.340]
    2.1.1.341 vanillate/3-O-methylgallate O-demethylase
      K15066 ligM; vanillate/3-O-methylgallate O-demethylase [EC:2.1.1.341]
    2.1.1.342 anaerobilin synthase
      K21936 chuW; anaerobilin synthase [EC:2.1.1.342]
    2.1.1.343 8-amino-8-demethylriboflavin N,N-dimethyltransferase
      K22269 rosA; 8-amino-8-demethylriboflavin N,N-dimethyltransferase [EC:2.1.1.343]
    2.1.1.344 ornithine lipid N-methyltransferase
      K22309 olsG; ornithine lipid N-methyltransferase [EC:2.1.1.344]
    2.1.1.345 psilocybin synthase
      K22436 PSIM; psilocybin synthase [EC:2.1.1.345]
    2.1.1.346 U6 snRNA m6A methyltransferase
      K11393 METTL16, METT10D; U6 snRNA m6A methyltransferase [EC:2.1.1.346]
    2.1.1.347 (+)-O-methylkolavelool synthase
      K22577 E2.1.1.347; (+)-O-methylkolavelool synthase [EC:2.1.1.347]
    2.1.1.348 mRNA m6A methyltransferase
      K05925 METTL3; mRNA m6A methyltransferase catalytic subunit [EC:2.1.1.348]
    2.1.1.349 toxoflavin synthase
      K20331 toxA; toxoflavin synthase [EC:2.1.1.349]
    2.1.1.350 menaquinone C8-methyltransferase
      K23078 mqnK, menK; menaquinone C8-methyltransferase [EC:2.1.1.350]
    2.1.1.351 nocamycin O-methyltransferase
      K23153 ncmP; nocamycin O-methyltransferase [EC:2.1.1.351]
    2.1.1.352 3-O-acetyl-4'-O-demethylpapaveroxine 4'-O-methyltransferase
      K23157 OMT2; 3-O-acetyl-4'-O-demethylpapaveroxine 4'-O-methyltransferase subunit OMT2 [EC:2.1.1.352]
    2.1.1.353 demethylluteothin O-methyltransferase
      K23394 aurI; demethylluteothin O-methyltransferase [EC:2.1.1.353]
    2.1.1.354 [histone H3]-lysine4 N-trimethyltransferase
      K06101 ASH1L; [histone H3]-lysine4 N-trimethyltransferase ASH1L [EC:2.1.1.354]
      K09186 MLL1; [histone H3]-lysine4 N-trimethyltransferase MLL1 [EC:2.1.1.354]
      K09187 MLL2, ALR; [histone H3]-lysine4 N-trimethyltransferase MLL2 [EC:2.1.1.354]
      K09188 MLL3; [histone H3]-lysine4 N-trimethyltransferase MLL3 [EC:2.1.1.354]
      K09189 MLL5; [histone H3]-lysine4 N-trimethyltransferase MLL5 [EC:2.1.1.354]
      K11422 SETD1, SET1; [histone H3]-lysine4 N-trimethyltransferase SETD1 [EC:2.1.1.354]
      K11426 SMYD; [histone H3]-lysine4/36 N-trimethyltransferase SMYD [EC:2.1.1.354 2.1.1.357]
      K14959 MLL4; [histone H3]-lysine4 N-trimethyltransferase MLL4 [EC:2.1.1.354]
      K20796 PRDM7_9; [histone H3]-lysine4 N-trimethyltransferase PRDM7/9 [EC:2.1.1.354]
      K22748 ATXR3, SDG2; [histone H3]-lysine4 N-trimethyltransferase ATXR3 [EC:2.1.1.354]
    2.1.1.355 [histone H3]-lysine9 N-trimethyltransferase
      K11419 SUV39H, CLR4; [histone H3]-lysine9 N-trimethyltransferase SUV39H [EC:2.1.1.355]
      K11420 EHMT; [histone H3]-lysine9 N-trimethyltransferase EHMT [EC:2.1.1.355]
      K11432 PRDM2, RIZ; [histone H3]-lysine9 N-trimethyltransferase PRDM2 [EC:2.1.1.355]
      K18494 SETDB2; [histone H3]-lysine9 N-trimethyltransferase SETDB2 [EC:2.1.1.355]
    2.1.1.356 [histone H3]-lysine27 N-trimethyltransferase
      K11430 EZH2; [histone H3]-lysine27 N-trimethyltransferase EZH2 [EC:2.1.1.356]
      K17451 EZH1; [histone H3]-lysine27 N-trimethyltransferase EZH1 [EC:2.1.1.356]
    2.1.1.357 [histone H3]-lysine36 N-dimethyltransferase
      K11424 WHSC1, MMSET, NSD2; [histone H3]-lysine36 N-dimethyltransferase NSD2 [EC:2.1.1.357]
      K11426 SMYD; [histone H3]-lysine4/36 N-trimethyltransferase SMYD [EC:2.1.1.354 2.1.1.357]
      K11433 SETMAR; [histone H3]-lysine36 N-dimethyltransferase SETMAR [EC:2.1.1.357]
      K15588 NSD1; [histone H3]-lysine36 N-dimethyltransferase NSD1 [EC:2.1.1.357]
    2.1.1.359 [histone H3]-lysine36 N-trimethyltransferase
      K11423 SETD2; [histone H3]-lysine36 N-trimethyltransferase [EC:2.1.1.359]
      K23700 SET2; [histone H3]-lysine36 N-trimethyltransferase [EC:2.1.1.359]
    2.1.1.360 [histone H3]-lysine79 N-trimethyltransferase
      K11427 DOT1L, DOT1; [histone H3]-lysine79 N-trimethyltransferase [EC:2.1.1.360]
    2.1.1.361 [histone H4]-lysine20 N-methyltransferase
      K11428 SETD8; [histone H4]-lysine20 N-methyltransferase SETD8 [EC:2.1.1.361]
      K20795 PRDM6; [histone H4]-lysine20 N-methyltransferase PRDM6 [EC:2.1.1.361]
    2.1.1.362 [histone H4]-N-methyl-L-lysine20 N-methyltransferase
      K11429 SUV420H; [histone H4]-N-methyl-L-lysine20 N-methyltransferase [EC:2.1.1.362]
    2.1.1.363 pre-sodorifen synthase
      K23973 sodC; pre-sodorifen synthase [EC:2.1.1.363]
    2.1.1.364 [histone H3]-lysine4 N-methyltransferase
      K11431 SETD7; [histone H3]-lysine4 N-methyltransferase [EC:2.1.1.364]
      K27277 SETD4; SET domain-containing protein 4 [EC:2.1.1.- 2.1.1.364]
    2.1.1.365 MMP 1-O-methyltransferase
      K24288 meT1; MMP 1-O-methyltransferase [EC:2.1.1.365]
    2.1.1.366 [histone H3]-N6,N6-dimethyl-lysine9 N-methyltransferase
      K11421 SETDB1; [histone H3]-N6,N6-dimethyl-lysine9 N-methyltransferase [EC:2.1.1.366]
    2.1.1.367 [histone H3]-lysine9 N-methyltransferase
      K04462 MECOM, EVI1, PRDM3; [histone H3]-lysine9 N-methyltransferase (ecotropic virus integration site 1 protein) [EC:2.1.1.367]
      K22410 PRDM16; [histone H3]-lysine9 N-methyltransferase [EC:2.1.1.367]
    2.1.1.368 [histone H3]-lysine9 N-dimethyltransferase
      K24405 SUVH1; [histone H3]-lysine9 N-dimethyltransferase [EC:2.1.1.368]
    2.1.1.369 [histone H3]-lysine27 N-methyltransferase
      K24406 ATXR5_6; [histone H3]-lysine27 N-methyltransferase [EC:2.1.1.369]
    2.1.1.370 [histone H3]-lysine4 N-dimethyltransferase
      K11425 WHSC1L1, NSD3; [histone H3]-lysine4 N-dimethyltransferase / [histone H3]-lysine27 N-dimethyltransferase [EC:2.1.1.370 2.1.1.371]
    2.1.1.371 [histone H3]-lysine27 N-dimethyltransferase
      K11425 WHSC1L1, NSD3; [histone H3]-lysine4 N-dimethyltransferase / [histone H3]-lysine27 N-dimethyltransferase [EC:2.1.1.370 2.1.1.371]
    2.1.1.372 [histone H4]-lysine20 N-trimethyltransferase
      K24407 SET9; [histone H4]-lysine20 N-trimethyltransferase [EC:2.1.1.372]
    2.1.1.373 2-hydroxy-4-(methylsulfanyl)butanoate S-methyltransferase
      K24666 dsyB; 2-hydroxy-4-(methylsulfanyl)butanoate S-methyltransferase [EC:2.1.1.373]
    2.1.1.374 2-heptyl-1-hydroxyquinolin-4(1H)-one methyltransferase
      K24667 htm; 2-heptyl-1-hydroxyquinolin-4(1H)-one methyltransferase [EC:2.1.1.374]
    2.1.1.375 NNS virus cap methyltransferase
      K19376 L; Morbillivirus RNA-directed RNA polymerase L [EC:2.7.7.48 3.6.1.- 2.7.7.88 2.1.1.375]
      K21316 L; Lyssavirus RNA-directed RNA polymerase L [EC:2.7.7.48 3.6.1.- 2.7.7.88 2.1.1.375]
      K25521 L; Respirovirus RNA-directed RNA polymerase L [EC:2.7.7.48 3.6.1.- 2.7.7.88 2.1.1.375]
      K26131 L; Henipavirus RNA-directed RNA polymerase L [EC:2.7.7.48 3.6.1.- 2.7.7.88 2.1.1.375]
      K26132 L; Orthorubulavirus/Pararubulavirus RNA-directed RNA polymerase L [EC:2.7.7.48 3.6.1.- 2.7.7.88 2.1.1.375]
      K26133 L; Pneumoviridae RNA-directed RNA polymerase L [EC:2.7.7.48 3.6.1.- 2.7.7.88 2.1.1.375]
      K26275 L; Rhabdoviridae RNA-directed RNA polymerase L [EC:2.7.7.48 3.6.1.- 2.7.7.88 2.1.1.375]
      K26276 L; Novirhabdovirus RNA-directed RNA polymerase L [EC:2.7.7.48 3.6.1.- 2.7.7.88 2.1.1.375]
    2.1.1.376 glycine betaine---corrinoid protein Co-methyltransferase
      K25220 mtgB; glycine betaine---corrinoid protein Co-methyltransferase [EC:2.1.1.376]
    2.1.1.377 [methyl-Co(III) glycine betaine-specific corrinoid protein]---coenzyme M methyltransferase
      K14080 mtaA; [methyl-Co(III) methanol/glycine betaine-specific corrinoid protein]:coenzyme M methyltransferase [EC:2.1.1.246 2.1.1.377]
    2.1.1.378 [methyl-Co(III) glycine betaine-specific corrinoid protein]---tetrahydrofolate methyltransferase
      K25221 mtgA; [methyl-Co(III) glycine betaine-specific corrinoid protein]---tetrahydrofolate methyltransferase [EC:2.1.1.378]
    2.1.1.379 [methyl coenzyme M reductase]-L-arginine C-5-methyltransferase
      K25222 mmp10; [methyl coenzyme M reductase]-L-arginine C-5-methyltransferase [EC:2.1.1.379]
    2.1.1.380 3-amino-4-hydroxybenzoate 4-O-methyltransferase
      K25594 creN; 3-amino-4-hydroxybenzoate 4-O-methyltransferase [EC:2.1.1.380]
    2.1.1.381 arginine Nomega-methyltransferase
      K25595 sznE, stzE; arginine Nomega-methyltransferase [EC:2.1.1.381]
    2.1.1.382 methoxylated aromatic compound---corrinoid protein Co-methyltransferase
      K25916 mtvB, mtoB; methoxylated aromatic compound---corrinoid protein Co-methyltransferase [EC:2.1.1.382]
    2.1.1.383 L-carnitine---corrinoid protein Co-methyltransferase
      K25600 mtcB; L-carnitine---corrinoid protein Co-methyltransferase [EC:2.1.1.383]
    2.1.1.384 [methyl-Co(III) methoxylated-aromatic-compound-specific corrinoid protein]---tetrahydromethanopterin methyltransferase
      K25917 mtoA; [methyl-Co(III) methoxylated-aromatic-compound-specific corrinoid protein]---tetrahydromethanopterin methyltransferase [EC:2.1.1.384]
    2.1.1.385 [methyl-Co(III) methoxylated-aromatic-compound-specific corrinoid protein]---tetrahydrofolate methyltransferase
      K25915 mtvA; [methyl-Co(III) methoxylated-aromatic-compound-specific corrinoid protein]---tetrahydrofolate methyltransferase [EC:2.1.1.385]
    2.1.1.386 small RNA 2'-O-methyltransferase
      K20798 HENMT1; small RNA 2'-O-methyltransferase [EC:2.1.1.386]
    2.1.1.387 5-dehydro-6-demethoxy-6-hydroxyfumagillol O-methyltransferase
      K22571 AF390-400, fmaD; 5-dehydro-6-demethoxy-6-hydroxyfumagillol O-methyltransferase [EC:2.1.1.387]
    2.1.1.388 proline betaine---corrinoid protein Co-methyltransferase
      K26847 mtpB; proline betaine --- corrinoid protein Co-methyltransferase [EC:2.1.1.388]
    2.1.1.389 [methyl-Co(III) quaternary-amine-specific corrinoid protein]---tetrahydrofolate methyltransferase
      K26930 mtqA; [methyl-Co(III) quaternary-amine-specific corrinoid protein]---tetrahydrofolate methyltransferase [EC:2.1.1.389]
    2.1.1.390 gentamicin X2 methyltransferase
      K20594 genK, gacD, gntK; gentamicin X2 methyltransferase [EC:2.1.1.390]
    2.1.1.391 demethylgadusol O-methyltransferase
      K27180 K27180; 2-epi-5-epi-valiolone dehydrogenase / demethylgadusol O-methyltransferase [EC:1.3.1.126 2.1.1.391]
    2.1.1.392 norajmaline N-methyltransferase
      K27779 NNMT; norajmaline N-methyltransferase [EC:2.1.1.392]
    2.1.1.393 ajmaline N-methyltransferase
      K27844 ANMT; ajmaline N-methyltransferase [EC:2.1.1.393]
    2.1.1.394 2-(S-pantetheinyl)-carbapenam-3-carboxylate methyltransferase
      K18537 thnK; 2-(S-pantetheinyl)-carbapenam-3-carboxylate methyltransferase [EC:2.1.1.394]
    2.1.1.395 7'-O-demethylcephaeline methyltransferase
      K22091 OMT; 7'-O-demethylcephaeline/cephaeline O-methyltransferase [EC:2.1.1.395 2.1.1.396 2.1.1.-]
    2.1.1.396 cephaeline 6'-O-methyltransferase
      K22091 OMT; 7'-O-demethylcephaeline/cephaeline O-methyltransferase [EC:2.1.1.395 2.1.1.396 2.1.1.-]
    2.1.1.397 hydroxystrychnine O-methyltransferase
      K27787 OMT; hydroxystrychnine O-methyltransferase [EC:2.1.1.397]
    2.1.1.398 isoflavone 3'-O-methyltransferase
      K27977 OMT4; isoflavone 3'-O-methyltransferase [EC:2.1.1.398]
    2.1.1.399 resveratrol 4'-O-methyltransferase
      K27984 OMT1; resveratrol 4'-O-methyltransferase [EC:2.1.1.399]
    2.1.1.400 6-carboxymethyl-5-methyl-4-hydroxypyridin-2-ol 3-C-methyltransferase
      K28008 hcgC; FeGP 6-carboxymethyl-5-methyl-4-hydroxypyridin-2-ol 3-C-methyltransferase [EC:2.1.1.400]
    2.1.1.401 nicotinate methyltransferase
      K28302 NaMT1; nicotinate methyltransferase [EC:2.1.1.401]
    2.1.1.402 sialate 8-O-methyltransferase
    2.1.1.403 methylecgonone synthase
      K28316 MT4; methylecgonone synthase [EC:2.1.1.403]
    2.1.1.404 atrochrysone 6-O-methyltransferase
      K28713 OMT1; atrochrysone 6-O-methyltransferase [EC:2.1.1.404]
    2.1.1.405 5-hydroxybenzimidazole ribotide O-methyltransferase
      K25497 bzaC; 5-hydroxybenzimidazole ribotide O-methyltransferase [EC:2.1.1.405]
    2.1.1.406 sterol 4-C-methyltransferase
      K28714 STRM1, 4SMT; sterol 4-C-methyltransferase [EC:2.1.1.406]
    2.1.1.407 4-vinylphenol O-methyltransferase
      K29105 4VPMT; 4-vinylphenol O-methyltransferase [EC:2.1.1.407]
  2.1.2 Hydroxymethyl-, formyl- and related transferases
    2.1.2.1 glycine hydroxymethyltransferase
      K00600 glyA, SHMT; glycine hydroxymethyltransferase [EC:2.1.2.1]
    2.1.2.2 phosphoribosylglycinamide formyltransferase 1
      K00601 E2.1.2.2; phosphoribosylglycinamide formyltransferase [EC:2.1.2.2]
      K01492 purNH; phosphoribosylglycinamide/phosphoribosylaminoimidazolecarboxamide formyltransferase [EC:2.1.2.2 2.1.2.3]
      K11175 purN; phosphoribosylglycinamide formyltransferase 1 [EC:2.1.2.2]
      K11787 GART; phosphoribosylamine--glycine ligase / phosphoribosylglycinamide formyltransferase / phosphoribosylformylglycinamidine cyclo-ligase [EC:6.3.4.13 2.1.2.2 6.3.3.1]
    2.1.2.3 phosphoribosylaminoimidazolecarboxamide formyltransferase
      K00602 purH; phosphoribosylaminoimidazolecarboxamide formyltransferase / IMP cyclohydrolase [EC:2.1.2.3 3.5.4.10]
      K01492 purNH; phosphoribosylglycinamide/phosphoribosylaminoimidazolecarboxamide formyltransferase [EC:2.1.2.2 2.1.2.3]
    2.1.2.4 glycine formimidoyltransferase
    2.1.2.5 glutamate formimidoyltransferase
      K00603 fctD; glutamate formiminotransferase / 5-formyltetrahydrofolate cyclo-ligase [EC:2.1.2.5 6.3.3.2]
      K13990 FTCD; glutamate formiminotransferase / formiminotetrahydrofolate cyclodeaminase [EC:2.1.2.5 4.3.1.4]
    2.1.2.7 D-alanine 2-hydroxymethyltransferase
    2.1.2.8 deoxycytidylate 5-hydroxymethyltransferase
      K19796 gp42; Straboviridae dCMP hydroxymethylase [EC:2.1.2.8]
    2.1.2.9 methionyl-tRNA formyltransferase
      K00604 MTFMT, fmt; methionyl-tRNA formyltransferase [EC:2.1.2.9]
    2.1.2.10 aminomethyltransferase
      K00605 gcvT, AMT; glycine cleavage system T protein (aminomethyltransferase) [EC:2.1.2.10]
    2.1.2.11 3-methyl-2-oxobutanoate hydroxymethyltransferase
      K00606 panB; 3-methyl-2-oxobutanoate hydroxymethyltransferase [EC:2.1.2.11]
    2.1.2.13 UDP-4-amino-4-deoxy-L-arabinose formyltransferase
      K10011 arnA, pmrI; UDP-4-amino-4-deoxy-L-arabinose formyltransferase / UDP-glucuronic acid dehydrogenase (UDP-4-keto-hexauronic acid decarboxylating) [EC:2.1.2.13 1.1.1.305]
    2.1.2.14 GDP-perosamine N-formyltransferase
      K00607 wbkC; GDP-perosamine N-formyltransferase [EC:2.1.2.14]
  2.1.3 Carboxy- and carbamoyltransferases
    2.1.3.1 methylmalonyl-CoA carboxytransferase
      K03416 E2.1.3.1-5S; methylmalonyl-CoA carboxyltransferase 5S subunit [EC:2.1.3.1]
      K17489 E2.1.3.1-12S; methylmalonyl-CoA carboxyltransferase 12S subunit [EC:2.1.3.1]
      K17490 E2.1.3.1-1.3S; methylmalonyl-CoA carboxyltransferase 1.3S subunit [EC:2.1.3.1]
    2.1.3.2 aspartate carbamoyltransferase
      K00608 pyrBI; aspartate carbamoyltransferase [EC:2.1.3.2]
      K00609 pyrB, PYR2; aspartate carbamoyltransferase catalytic subunit [EC:2.1.3.2]
      K11540 CAD; carbamoyl-phosphate synthase / aspartate carbamoyltransferase / dihydroorotase [EC:6.3.5.5 2.1.3.2 3.5.2.3]
      K11541 URA2; carbamoyl-phosphate synthase / aspartate carbamoyltransferase [EC:6.3.5.5 2.1.3.2]
    2.1.3.3 ornithine carbamoyltransferase
      K00611 OTC, argF, argI; ornithine carbamoyltransferase [EC:2.1.3.3]
    2.1.3.5 oxamate carbamoyltransferase
      K02381 allF, fdrA; oxamate carbamoyltransferase subunit AllF [EC:2.1.3.5]
      K22601 hpxY; oxamate carbamoyltransferase [EC:2.1.3.5]
      K28794 allG; oxamate carbamoyltransferase subunit AllG [EC:2.1.3.5]
      K28795 allH; oxamate carbamoyltransferase subunit AllH [EC:2.1.3.5]
    2.1.3.6 putrescine carbamoyltransferase
      K13252 ptcA; putrescine carbamoyltransferase [EC:2.1.3.6]
    2.1.3.7 3-hydroxymethylcephem carbamoyltransferase
      K04128 cmcH; hydroxymethyl cephem carbamoyltransferase [EC:2.1.3.7]
    2.1.3.8 lysine carbamoyltransferase
    2.1.3.9 N-acetylornithine carbamoyltransferase
      K09065 argF; N-acetylornithine carbamoyltransferase [EC:2.1.3.9]
    2.1.3.10 malonyl-S-ACP:biotin-protein carboxyltransferase
      K20510 madC; malonyl-S-ACP:biotin-protein carboxyltransferase subunit MadC [EC:2.1.3.10]
      K20511 madD; malonyl-S-ACP:biotin-protein carboxyltransferase subunit MadD [EC:2.1.3.10]
    2.1.3.11 N-succinylornithine carbamoyltransferase
      K13043 argF; N-succinyl-L-ornithine transcarbamylase [EC:2.1.3.11]
    2.1.3.12 decarbamoylnovobiocin carbamoyltransferase
      K12713 novN; decarbamoylnovobiocin carbamoyltransferase [EC:2.1.3.12]
    2.1.3.15 acetyl-CoA carboxytransferase
      K01946 ACACB; acetyl-CoA carboxylase / biotin carboxylase 2 [EC:6.4.1.2 6.3.4.14 2.1.3.15]
      K01962 accA; acetyl-CoA carboxylase carboxyl transferase subunit alpha [EC:6.4.1.2 2.1.3.15]
      K01963 accD; acetyl-CoA carboxylase carboxyl transferase subunit beta [EC:6.4.1.2 2.1.3.15]
      K01966 PCCB, pccB; propionyl-CoA carboxylase beta subunit [EC:6.4.1.3 2.1.3.15]
      K11262 ACACA; acetyl-CoA carboxylase / biotin carboxylase 1 [EC:6.4.1.2 6.3.4.14 2.1.3.15]
      K15036 K15036; acetyl-CoA/propionyl-CoA carboxylase [EC:6.4.1.2 6.4.1.3 2.1.3.15]
      K15052 K15052; propionyl-CoA carboxylase [EC:6.4.1.3 2.1.3.15]
      K18472 accD6; acetyl-CoA/propionyl-CoA carboxylase carboxyl transferase subunit [EC:6.4.1.2 6.4.1.3 2.1.3.15]
      K18604 K18604; acetyl-CoA/propionyl-CoA carboxylase [EC:6.4.1.2 6.4.1.3 2.1.3.15]
      K19312 pccB; acetyl-CoA/propionyl-CoA carboxylase carboxyl transferase subunit [EC:6.4.1.2 6.4.1.3 2.1.3.15]
      K27094 accD5; propionyl-CoA/long-chain acyl-CoA carboxylase carboxyl transferase subunit [EC:6.4.1.3 6.4.1.- 2.1.3.15]
    2.1.3.16 ureidoglycine carbamoyltransferase
      K24871 E2.1.3.16; ureidoglycine carbamoyltransferase [EC:2.1.3.16]
  2.1.4 Amidinotransferases
    2.1.4.1 glycine amidinotransferase
      K00613 GATM; glycine amidinotransferase [EC:2.1.4.1]
    2.1.4.2 scyllo-inosamine-4-phosphate amidinotransferase
      K04340 strB1; scyllo-inosamine-4-phosphate amidinotransferase 1 [EC:2.1.4.2]
    2.1.4.3 L-arginine:L-lysine amidinotransferase
      K28797 amtA; L-arginine:L-lysine amidinotransferase [EC:2.1.4.3]
    2.1.4.4 valine amidinotransferase
      K27988 amdT; valine/arginine amidinotransferase [EC:2.1.4.4 2.1.4.5]
    2.1.4.5 arginine amidinotransferase
      K27988 amdT; valine/arginine amidinotransferase [EC:2.1.4.4 2.1.4.5]
      K27989 amdT, ktmE; arginine amidinotransferase [EC:2.1.4.5]
  2.1.5 Methylenetransferases
    2.1.5.1 sesamin methylene transferase
      K22578 sesA; sesamin methylene transferase [EC:2.1.5.1]
2.2 Transferring aldehyde or ketonic groups
  2.2.1 Transketolases and transaldolases
    2.2.1.1 transketolase
      K00615 E2.2.1.1, tktA, tktB; transketolase [EC:2.2.1.1]
    2.2.1.2 transaldolase
      K00616 TALDO1, talB, talA; transaldolase [EC:2.2.1.2]
      K13810 tal-pgi; transaldolase / glucose-6-phosphate isomerase [EC:2.2.1.2 5.3.1.9]
    2.2.1.3 formaldehyde transketolase
      K17100 DAS; dihydroxyacetone synthase [EC:2.2.1.3]
    2.2.1.4 acetoin---ribose-5-phosphate transaldolase
    2.2.1.5 2-hydroxy-3-oxoadipate synthase
      K01616 kgd; multifunctional 2-oxoglutarate metabolism enzyme [EC:2.2.1.5 4.1.1.71 1.2.4.2 2.3.1.61]
    2.2.1.6 acetolactate synthase
      K01652 E2.2.1.6L, ilvB, ilvG, ilvI; acetolactate synthase I/II/III large subunit [EC:2.2.1.6]
      K01653 E2.2.1.6S, ilvH, ilvN; acetolactate synthase I/III small subunit [EC:2.2.1.6]
      K11258 ilvM; acetolactate synthase II small subunit [EC:2.2.1.6]
    2.2.1.7 1-deoxy-D-xylulose-5-phosphate synthase
      K01662 dxs; 1-deoxy-D-xylulose-5-phosphate synthase [EC:2.2.1.7]
    2.2.1.8 fluorothreonine transaldolase
      K18847 E2.2.1.8; fluorothreonine transaldolase [EC:2.2.1.8]
    2.2.1.9 2-succinyl-5-enolpyruvyl-6-hydroxy-3-cyclohexene-1-carboxylic-acid synthase
      K02551 menD; 2-succinyl-5-enolpyruvyl-6-hydroxy-3-cyclohexene-1-carboxylate synthase [EC:2.2.1.9]
      K14759 PHYLLO; isochorismate synthase / 2-succinyl-5-enolpyruvyl-6-hydroxy-3-cyclohexene-1-carboxylate synthase / 2-succinyl-6-hydroxy-2,4-cyclohexadiene-1-carboxylate synthase / o-succinylbenzoate synthase [EC:5.4.4.2 2.2.1.9 4.2.99.20 4.2.1.113]
    2.2.1.10 2-amino-3,7-dideoxy-D-threo-hept-6-ulosonate synthase
      K16306 K16306; fructose-bisphosphate aldolase / 2-amino-3,7-dideoxy-D-threo-hept-6-ulosonate synthase [EC:4.1.2.13 2.2.1.10]
    2.2.1.11 6-deoxy-5-ketofructose 1-phosphate synthase
      K16305 K16305; fructose-bisphosphate aldolase / 6-deoxy-5-ketofructose 1-phosphate synthase [EC:4.1.2.13 2.2.1.11]
    2.2.1.12 3-acetyloctanal synthase
      K21428 pigD; 3-acetyloctanal synthase [EC:2.2.1.12]
    2.2.1.13 apulose-4-phosphate transketolase
    2.2.1.14 6-deoxy-6-sulfo-D-fructose transaldolase
      K00617 sftT; 6-deoxy-6-sulfo-D-fructose transaldolase [EC:2.2.1.14]
    2.2.1.15 6-deoxy-6-sulfo-D-fructose transketolase
      K28644 sqwG; 6-deoxy-6-sulfo-D-fructose transketolase subunit SqwG [EC:2.2.1.15]
      K28645 sqwH; 6-deoxy-6-sulfo-D-fructose transketolase subunit SqwH [EC:2.2.1.15]
2.3 Acyltransferases
  2.3.1 Transferring groups other than aminoacyl groups
    2.3.1.1 amino-acid N-acetyltransferase
      K00618 ARG2; amino-acid N-acetyltransferase [EC:2.3.1.1]
      K00619 argA; amino-acid N-acetyltransferase [EC:2.3.1.1]
      K00620 argJ; glutamate N-acetyltransferase / amino-acid N-acetyltransferase [EC:2.3.1.35 2.3.1.1]
      K11067 NAGS; N-acetylglutamate synthase [EC:2.3.1.1]
      K14681 argHA; argininosuccinate lyase / amino-acid N-acetyltransferase [EC:4.3.2.1 2.3.1.1]
      K14682 argAB; amino-acid N-acetyltransferase [EC:2.3.1.1]
      K22476 K22476; N-acetylglutamate synthase [EC:2.3.1.1]
      K22477 argO; N-acetylglutamate synthase [EC:2.3.1.1]
      K22478 K22478; bifunctional N-acetylglutamate synthase/kinase [EC:2.3.1.1 2.7.2.8]
    2.3.1.2 imidazole N-acetyltransferase
    2.3.1.3 glucosamine N-acetyltransferase
    2.3.1.4 glucosamine-phosphate N-acetyltransferase
      K00621 GNPNAT1, GNA1; glucosamine-phosphate N-acetyltransferase [EC:2.3.1.4]
    2.3.1.5 arylamine N-acetyltransferase
      K00622 nat; arylamine N-acetyltransferase [EC:2.3.1.5]
    2.3.1.6 choline O-acetyltransferase
      K00623 CHAT; choline O-acetyltransferase [EC:2.3.1.6]
    2.3.1.7 carnitine O-acetyltransferase
      K00624 CRAT; carnitine O-acetyltransferase [EC:2.3.1.7]
    2.3.1.8 phosphate acetyltransferase
      K00625 pta; phosphate acetyltransferase [EC:2.3.1.8]
      K13788 pta; phosphate acetyltransferase [EC:2.3.1.8]
      K15024 K15024; putative phosphotransacetylase [EC:2.3.1.8]
    2.3.1.9 acetyl-CoA C-acetyltransferase
      K00626 ACAT, atoB; acetyl-CoA C-acetyltransferase [EC:2.3.1.9]
    2.3.1.10 hydrogen-sulfide S-acetyltransferase
    2.3.1.11 thioethanolamine S-acetyltransferase
    2.3.1.12 dihydrolipoyllysine-residue acetyltransferase
      K00627 DLAT, aceF, pdhC; pyruvate dehydrogenase E2 component (dihydrolipoyllysine-residue acetyltransferase) [EC:2.3.1.12]
    2.3.1.13 glycine N-acyltransferase
      K00628 GLYAT; glycine N-acyltransferase / glycine N-benzoyltransferase [EC:2.3.1.13 2.3.1.71]
      K22749 GLYATL2; glycine N-acyltransferase [EC:2.3.1.13]
    2.3.1.14 glutamine N-phenylacetyltransferase
    2.3.1.15 glycerol-3-phosphate 1-O-acyltransferase
      K00629 GPAT1_2; glycerol-3-phosphate O-acyltransferase 1/2 [EC:2.3.1.15]
      K00630 ATS1; glycerol-3-phosphate O-acyltransferase [EC:2.3.1.15]
      K00631 plsB; glycerol-3-phosphate O-acyltransferase [EC:2.3.1.15]
      K13506 GPAT3_4, AGPAT9, AGPAT6; glycerol-3-phosphate O-acyltransferase 3/4 [EC:2.3.1.15]
      K13507 GAT; glycerol-3-phosphate O-acyltransferase / dihydroxyacetone phosphate acyltransferase [EC:2.3.1.15 2.3.1.42]
      K13508 GPAT; glycerol-3-phosphate acyltransferase [EC:2.3.1.15 2.3.1.198]
    2.3.1.16 acetyl-CoA C-acyltransferase
      K00632 fadA, fadI; acetyl-CoA acyltransferase [EC:2.3.1.16]
      K07508 ACAA2; acetyl-CoA acyltransferase 2 [EC:2.3.1.16]
      K07509 HADHB; acetyl-CoA acyltransferase [EC:2.3.1.16]
      K07513 ACAA1, POT1; acetyl-CoA acyltransferase 1 [EC:2.3.1.16]
    2.3.1.17 aspartate N-acetyltransferase
      K18309 NAT8L; aspartate N-acetyltransferase [EC:2.3.1.17]
    2.3.1.18 galactoside O-acetyltransferase
      K00633 lacA; galactoside O-acetyltransferase [EC:2.3.1.18]
    2.3.1.19 phosphate butyryltransferase
      K00634 ptb; phosphate butyryltransferase [EC:2.3.1.19]
    2.3.1.20 diacylglycerol O-acyltransferase
      K00635 tgs, wax-dgat; wax synthase / diacylglycerol O-acyltransferase [EC:2.3.1.75 2.3.1.20]
      K11155 DGAT1; diacylglycerol O-acyltransferase 1 [EC:2.3.1.20 2.3.1.75 2.3.1.76]
      K11160 DGAT2; diacylglycerol O-acyltransferase 2 [EC:2.3.1.20 2.3.1.75]
      K14456 MOGAT3, MGAT3; 2-acylglycerol O-acyltransferase 3 [EC:2.3.1.20 2.3.1.22]
      K15406 WSD1; wax-ester synthase / diacylglycerol O-acyltransferase [EC:2.3.1.75 2.3.1.20]
      K18851 fbp; diacylglycerol O-acyltransferase / trehalose O-mycolyltransferase / mycolyltransferase Ag85 [EC:2.3.1.20 2.3.1.122 2.3.1.-]
      K22848 DGAT2; diacylglycerol O-acyltransferase 2, plant [EC:2.3.1.20]
      K22849 DGAT3; diacylglycerol O-acyltransferase 3, plant [EC:2.3.1.20]
      K27538 PES; diacylglycerol/phytol O-acyltransferase [EC:2.3.1.20 2.3.1.314]
      K27539 K27539; diacylglycerol/phytol O-acyltransferase [EC:2.3.1.20 2.3.1.314]
